KRT23 (keratin 23 (histone deacetylase inducible))
Signalling relations curated in SPIKE. Organism: Homo sapiens.

Interacts with: APC (Y2H) [PMID 20936779]